Reaction: H2O + Arg-Phe <-> Phenylalanine + Arginine (SABIO-RK)

Lactococcus lactis subsp. cremoris: membrane alanyl aminopeptidase (EC 3.4.11.2), pepN (P0C2T8). Source: A study of the substrate specificity of aminopeptidase N from Lactococcus lactis subsp. cremoris Wg2 (PMID 8579823).
  - Arg-Phe + H2O => Phenylalanine + Arginine; recombinant; pH 7.2, 36 °C; Km(Arg-Phe) 0.00059 M, concentration(Arg-Phe) 0 to 0.001 M, concentration(unknown compound) 6.667e-09 katal l^-1
Lactococcus lactis subsp. cremoris: Dipeptidases (EC 3.4.13), pepV (Q84BV1). Source: Characterization and kinetic analysis of enzyme-substrate recognition by three recombinant lactococcal PepVs (PMID 16962986).
  - H2O + Arg-Phe => Arginine + Phenylalanine; rate law Michaelis-Menten; recombinant; pH 7.5, 37 °C; Km(Arg-Phe) 0.00167 ± 0.00029 M, kcat 210 ± 15 s^-1, kcat/Km(Arg-Phe) 1.26e+05 M^-1 s^-1
Lactococcus lactis subsp. hordniae: Dipeptidases (EC 3.4.13), pepV (Q84BU9). Source: Characterization and kinetic analysis of enzyme-substrate recognition by three recombinant lactococcal PepVs (PMID 16962986).
  - Arg-Phe + H2O => Arginine + Phenylalanine; rate law Michaelis-Menten; recombinant; pH 7.5, 37 °C; kcat/Km(Arg-Phe) 1.74e+05 M^-1 s^-1, kcat 221 ± 7 s^-1, Km(Arg-Phe) 0.00127 ± 0.00012 M
Lactococcus lactis subsp. lactis bv. Diacetylactis: Dipeptidases (EC 3.4.13), pepV (Q83U23). Source: Characterization and kinetic analysis of enzyme-substrate recognition by three recombinant lactococcal PepVs (PMID 16962986).
  - Arg-Phe + H2O => Phenylalanine + Arginine; rate law Michaelis-Menten; recombinant; pH 7.5, 37 °C; kcat 254 ± 5 s^-1, Km(Arg-Phe) 0.0026 ± 0.00011 M, kcat/Km(Arg-Phe) 9.75e+04 M^-1 s^-1